Beclamide (INN)
KEGG drug D07300

[Properties]
- Formula: C10H12ClNO
- Exact mass: 197.0607
- Mol weight: 197.66

[Efficacy]
- Anticonvulsant

[Interactions]
- Drug interaction

[Classification]
- Anatomical Therapeutic Chemical (ATC) classification > N NERVOUS SYSTEM > N03 ANTIEPILEPTICS > N03A ANTIEPILEPTICS > N03AX Other antiepileptics > N03AX30 Beclamide

[Comment]
- ATC code: N03AX30

[Cross-references]
- CAS: 501-68-8
- PubChem: 51091637
- LigandBox: D07300
- NIKKAJI: J6.194H
